FabR regulon
Escherichia coli K-12 MG1655, RegulonDB 14.5

FabR, "Fatty acid biosynthesis Regulator," represses expression of the fabA and fabB genes, which are essential for the synthesis of monounsaturated fatty acids FabR directly influences membrane lipid homeostasis. It is a unique example of a transcription factor exclusively regulating expression of type II fatty acid synthase enzymes. The FabR consensus sequence has been identified as a palindromic sequence with a length of 18 bp DNA binding and repression require the binding of unsaturated acyl-ACP (acyl-acyl carrier protein) or acyl-CoA. Saturated acyl-ACP or acyl-CoA competes with the unsaturated fatty acids for binding to FabR but does not trigger DNA binding Thus, FabR senses the ratio, rather than the absolute amount, of unsaturated and saturated fatty acids and adjusts expression of fabA and fabB to balance the composition of saturated and unsaturated acyl-ACP L-threonine production increases when the fadR, fabR, and iclR regulators are deleted, suggesting that coupling fatty acid degradation and the L-threonine biosynthesis pathway via the glyoxylate shunt could efficiently increase L-threonine production. The binding site for FabR overlaps with the binding site for FadR, the transcriptional activator for fabA and fabB in the promoter regions of both fabA and fabB.

Encoded by: fabR
Also called: FabR; YijC
Active forms: FabR
Regulator type: transcription factor
Targets: 2 genes (0 activated, 2 repressed, 0 both)
Site symmetry: inverted-repeat
Sequences: binding site in capitals, flanks in lower case

Regulated transcription units and genes:
- fabA (promoter fabAp, sigma70): fabA, β-hydroxyacyl-acyl carrier protein dehydratase/isomerase
    repressor, site ggacttgttcAGCGTACACGTGTTAGCTatcctgcgtg at -19.5 from the transcription start; confirmed evidence (automated inference based on similarity to consensus sequences; a person inferred or reviewed a computer inference of sequence function based on similarity to a consensus sequence.; binding of purified proteins; binding of cellular extracts; gene expression analysis). PMID 21276098, 11160901, 11859088
- fabB (promoter fabBp, sigma70): fabB, 3-oxoacyl-[acyl carrier protein] synthase 1
    repressor, site ggacttgttcGGCGTACAAGTGTACGCTattgtgcatt at -20.5 from the transcription start; confirmed evidence (a person inferred or reviewed a computer inference of sequence function based on similarity to a consensus sequence.; binding of purified proteins; binding of cellular extracts; gene expression analysis). PMID 21276098, 11160901, 11859088
